Organism: Cronobacter sakazakii (strain ATCC BAA-894) (Enterobacter sakazakii)

Sub-pathway: (S)-tetrahydrodipicolinate from L-aspartate
Step 3 of 4: 4-hydroxy-tetrahydrodipicolinate synthase, gene dapA (ESA_00771), UniProt A7MP70, EC 4.3.3.7
  L-aspartate 4-semialdehyde + pyruvate = (2S,4S)-4-hydroxy-2,3,4,5-tetrahydrodipicolinate + H2O + H(+) [RHEA:34171]
  Location: Cytoplasm
  Function: Catalyzes the condensation of (S)-aspartate-beta-semialdehyde [(S)-ASA] and pyruvate to 4-hydroxy-tetrahydrodipicolinate (HTPA).
  Evidence for the pathway: by sequence model
Step 4 of 4: 4-hydroxy-tetrahydrodipicolinate reductase, gene dapB (ESA_03300), UniProt A7MI96, EC 1.17.1.8
  (S)-2,3,4,5-tetrahydrodipicolinate + NAD(+) + H2O = (2S,4S)-4-hydroxy-2,3,4,5-tetrahydrodipicolinate + NADH + H(+) [RHEA:35323]
  (S)-2,3,4,5-tetrahydrodipicolinate + NADP(+) + H2O = (2S,4S)-4-hydroxy-2,3,4,5-tetrahydrodipicolinate + NADPH + H(+) [RHEA:35331]
  Location: Cytoplasm
  Function: Catalyzes the conversion of 4-hydroxy-tetrahydrodipicolinate (HTPA) to tetrahydrodipicolinate.
  Evidence for the pathway: by sequence model

Sub-pathway: LL-2,6-diaminopimelate from (S)-tetrahydrodipicolinate (succinylase route)
Step 1 of 3: 2,3,4,5-tetrahydropyridine-2,6-dicarboxylate N-succinyltransferase, gene dapD (ESA_03177), UniProt A7MGS1, EC 2.3.1.117
  (S)-2,3,4,5-tetrahydrodipicolinate + succinyl-CoA + H2O = (S)-2-succinylamino-6-oxoheptanedioate + CoA [RHEA:17325]
  Location: Cytoplasm
  Evidence for the pathway: by sequence model
Step 3 of 3: Succinyl-diaminopimelate desuccinylase, gene dapE (ESA_00778), UniProt A7ML10, EC 3.5.1.18
  N-succinyl-(2S,6S)-2,6-diaminopimelate + H2O = (2S,6S)-2,6-diaminopimelate + succinate [RHEA:22608]
  Cofactors: Zn(2+), Co(2+)
  Evidence for the pathway: by sequence model

Sub-pathway: DL-2,6-diaminopimelate from LL-2,6-diaminopimelate
Step 1 of 1: Diaminopimelate epimerase, gene dapF (ESA_03749), UniProt A7MQK2, EC 5.1.1.7
  (2S,6S)-2,6-diaminopimelate = meso-2,6-diaminopimelate [RHEA:15393]
  Location: Cytoplasm
  Evidence for the pathway: by sequence model

Pathway: L-lysine biosynthesis via DAP pathway (amino-acid biosynthesis) in Cronobacter sakazakii (strain ATCC BAA-894) (Enterobacter sakazakii).
